Reaction catalysed:
- cytidine(1402) in 16S rRNA + S-adenosyl-L-methionine = 2'-O-methylcytidine(1402) in 16S rRNA + S-adenosyl-L-homocysteine + H(+)
Rhea reactions: cytidine(1402) in 16S rRNA + S-adenosyl-L-methionine = 2'-O-methylcytidine(1402) in 16S rRNA + S-adenosyl-L-homocysteine + H(+) (RHEA:42924)

Swiss-Prot proteins (42 in 42 organisms):
- Bacillus subtilis (strain 168): rsmI (P37544)
- Borrelia garinii subsp. bavariensis (strain ATCC BAA-2496 / DSM 23469 / PBi) (Borreliella bavariensis): rsmI (Q661J3)
- Buchnera aphidicola subsp. Acyrthosiphon pisum (strain APS) (Acyrthosiphon pisum symbiotic bacterium): rsmI (P57192)
- Buchnera aphidicola subsp. Baizongia pistaciae (strain Bp): rsmI (Q89AY5)
- Buchnera aphidicola subsp. Schizaphis graminum (strain Sg): rsmI (Q8KA29)
- Campylobacter fetus subsp. fetus (strain 82-40): rsmI (A0RMQ7)
- Coprothermobacter proteolyticus (strain ATCC 35245 / DSM 5265 / OCM 4 / BT): rsmI (B5Y7N9)
- Erythrobacter litoralis (strain HTCC2594): rsmI (Q2NAK3)
- Escherichia coli (strain K12): rsmI (P67087)
- Escherichia coli O157:H7: rsmI (P67088)
- Haemophilus influenzae (strain ATCC 51907 / DSM 11121 / KW20 / Rd): rsmI (P45298)
- Halalkalibacterium halodurans (strain ATCC BAA-125 / DSM 18197 / FERM 7344 / JCM 9153 / C-125) (Bacillus halodurans): rsmI (Q9KGL2)
- Helicobacter pylori (strain ATCC 700392 / 26695) (Campylobacter pylori): rsmI (P56204)
- Helicobacter pylori (strain J99 / ATCC 700824) (Campylobacter pylori J99): rsmI (Q9ZLS8)
- Hydrogenobaculum sp. (strain Y04AAS1): rsmI (B4U6H0)
- Leptospira biflexa serovar Patoc (strain Patoc 1 / ATCC 23582 / Paris): rsmI (B0SPB4)
- Leptospira borgpetersenii serovar Hardjo-bovis (strain L550): rsmI (Q053G0)
- Mesomycoplasma conjunctivae (strain ATCC 25834 / NCTC 10147 / HRC/581) (Mycoplasma conjunctivae): rsmI (C5J6H5)
- Mesorhizobium japonicum (strain LMG 29417 / CECT 9101 / MAFF 303099) (Mesorhizobium loti (strain MAFF 303099)): rsmI (Q98DM9)
- Micromonospora olivasterospora: rsmI (Q08329)
- Mycobacterium bovis (strain ATCC BAA-935 / AF2122/97): rsmI (P0A641)
- Mycobacterium tuberculosis (strain ATCC 25618 / H37Rv): rsmI (P9WGW7)
- Mycobacterium tuberculosis (strain CDC 1551 / Oshkosh): rsmI (P9WGW6)
- Mycoplasmoides genitalium (strain ATCC 33530 / DSM 19775 / NCTC 10195 / G37) (Mycoplasma genitalium): rsmI (P47302)
- Mycoplasmoides pneumoniae (strain ATCC 29342 / M129 / Subtype 1) (Mycoplasma pneumoniae): rsmI (P75046)
- Mycoplasmopsis pulmonis (strain UAB CTIP) (Mycoplasma pulmonis): rsmI (Q98RF5)
- Neisseria meningitidis serogroup A / serotype 4A (strain DSM 15465 / Z2491): rsmI (Q9JWJ7)
- Neisseria meningitidis serogroup B (strain ATCC BAA-335 / MC58): rsmI (Q9JXE3)
- Pasteurella multocida (strain Pm70): rsmI (Q9CN04)
- Pseudomonas aeruginosa (strain ATCC 15692 / DSM 22644 / CIP 104116 / JCM 14847 / LMG 12228 / 1C / PRS 101 / PAO1): rsmI (Q9HVZ3)
- Rickettsia prowazekii (strain Madrid E): rsmI (Q9ZCJ3)
- Streptococcus pyogenes serotype M1: rsmI (Q9A186)
- Streptococcus pyogenes serotype M18 (strain MGAS8232): rsmI (Q8P2A6)
- Streptococcus pyogenes serotype M3 (strain ATCC BAA-595 / MGAS315): rsmI (P0DF46)
- Streptococcus pyogenes serotype M3 (strain SSI-1): rsmI (P0DF47)
- Streptococcus pyogenes serotype M6 (strain ATCC BAA-946 / MGAS10394): rsmI (Q5XDL7)
- Synechocystis sp. (strain ATCC 27184 / PCC 6803 / Kazusa): rsmI (P74038)
- Thermotoga maritima (strain ATCC 43589 / DSM 3109 / JCM 10099 / NBRC 100826 / MSB8): rsmI (Q9WZG8)
- Treponema pallidum (strain DSM 117211 / Nichols): rsmI (O83940)
- Vibrio cholerae serotype O1 (strain ATCC 39315 / El Tor Inaba N16961): rsmI (Q9KUD9)
- Xylella fastidiosa (strain 9a5c): rsmI (Q9PFV5)
- Xylella fastidiosa (strain Temecula1 / ATCC 700964): rsmI (Q87B70)

This is EC 2.1.1.198, 16S rRNA (cytidine(1402)-2'-O)-methyltransferase.
Class: Transferases (EC 2.-.-.-) > Transferring one-carbon groups (EC 2.1.-.-) > Methyltransferases (EC 2.1.1.-)
Comments:
- RsmI catalyzes the 2'-O-methylation of cytidine(1402) and RsmH (EC 2.1.1.199) catalyzes the N(4)-methylation of cytidine(1402) in 16S rRNA.
- Both methylations are necessary for efficient translation initiation at the UUG and GUG codons.
